RHEA:66564: L-glutaminyl-[protein] + histamine = 5-histaminyl-L-glutamyl-[protein] + NH4(+)

Left side:
- L-glutaminyl-[protein]: GENERIC:10207; reactive part L-glutamine residue (CHEBI:30011)
- histamine [histaminium]: CHEBI:58432; formula C5H10N3, charge 1; SMILES [NH3+]CCc1c[nH]cn1
Right side:
- 5-histaminyl-L-glutamyl-[protein]: GENERIC:17056; reactive part N-[2-(1H-imidazol-4-yl)ethyl]-L-glutamine residue (CHEBI:167179)
- NH4(+) [ammonium]: CHEBI:28938; formula H4N, charge 1; SMILES [NH4+]
Reaction SMILES (left to right): *N[C@@H](CCC(N)=O)C(*)=O.[NH3+]CCC1=CNC=N1>>*N[C@@H](CCC(=O)NCCC1=CNC=N1)C(*)=O.[H][N+]([H])([H])[H]
Status: approved, chemically balanced.
Gene Ontology function: GO:0120299 peptide histaminyltransferase activity

Enzymes curated in Swiss-Prot (7 proteins, 7 organisms):
- Cavia cutleri (Guinea pig): TGM2, Protein-glutamine gamma-glutamyltransferase 2 (P08587; physiological direction left-to-right; experimental; PMID:23022564)
- Homo sapiens (Human): TGM2, Protein-glutamine gamma-glutamyltransferase 2 (P21980; physiological direction left-to-right; experimental; PMID:23797785)
- Bos taurus (Bovine): TGM2, Protein-glutamine gamma-glutamyltransferase 2 (P51176; physiological direction left-to-right; by similarity)
- Gallus gallus (Chicken): TGM2, Protein-glutamine gamma-glutamyltransferase 2 (Q01841; physiological direction left-to-right; by similarity)
- Mus musculus (Mouse): Tgm2, Protein-glutamine gamma-glutamyltransferase 2 (P21981; physiological direction left-to-right; by similarity)
- Pagrus major (Red seabream) (Chrysophrys major): tgm2, Protein-glutamine gamma-glutamyltransferase 2 (P52181; physiological direction left-to-right; by similarity)
- Rattus norvegicus (Rat): Tgm2, Protein-glutamine gamma-glutamyltransferase 2 (Q9WVJ6; physiological direction left-to-right; by similarity)

Literature: PMID:23797785, PMID:23022564
